Organism: Desulforapulum autotrophicum (strain ATCC 43914 / DSM 3382 / VKM B-1955 / HRM2) (Desulfobacterium autotrophicum)

Member: Lipoprotein signal peptidase, gene lspA (HRM2_24900), UniProt C0QGT5, EC 3.4.23.36
  Release of signal peptides from bacterial membrane prolipoproteins. Hydrolyzes -Xaa-Yaa-Zaa-|-(S,diacylglyceryl)Cys-, in which Xaa is hydrophobic (preferably Leu), and Yaa (Ala or Ser) and Zaa (Gly or Ala) have small, neutral side chains.
  Location: Cell inner membrane; Multi-pass membrane protein
  Evidence for the pathway: by sequence model

Pathway: lipoprotein biosynthesis (signal peptide cleavage) (protein modification) in Desulforapulum autotrophicum (strain ATCC 43914 / DSM 3382 / VKM B-1955 / HRM2) (Desulfobacterium autotrophicum).
